COL12A1: pathway-derived functional interactions
Reactome functional interaction network. Organism: Homo sapiens.

- COL12A1 acts on [catalysis, same complex] FYN.
- COL12A1 is acted on by [catalysis, same complex, shared input] PTK2, PTK2B.
- COL12A1 is acted on by [catalysis] CRTAP, MMP12, P3H1, PPIB.
- COL12A1 is functionally linked, without direction, to [same complex, shared input] ACTB, ACTBL2, ACTG1, ACTN1, ACTN2, ACTN4, CAV1, DMBT1, FLNA, FLNB, ITGA1, ITGA10, ITGA11, ITGA2, ITGA2B, ITGA3, ITGA4, ITGA5, ITGA6, ITGA7, ITGA8, ITGA9, ITGAD, ITGAE, ITGAL, ITGAM, ITGAV, ITGAX, ITGB1, ITGB2, ITGB4, ITGB5, ITGB6, ITGB7, ITGB8, ITGBL1, SERPINH1, VCL.
- COL12A1 is functionally linked, without direction, to [same complex] FN1, LAMA1, LAMA2, LAMA3, LAMA4, LAMA5, LAMB1, LAMB2, LAMB3, LAMB4, LAMC1, LAMC2, LAMC3, NTN4.
- COL12A1 is functionally linked, without direction, to [shared input] LIMS1, PARVA, PARVB.